Summary illustration of the phosphoinositide-initiated membrane tethering and lipid transport (PITT) pathway for rapid lysosomal repair
A phosphoinositide signalling pathway mediates rapid lysosomal repair. Jay Xiaojun Tan, et al. Nature. 2022 Sep 7 ;609(7928):815-821. PMC9450835, F10

(1) LMP-induced Ca2+ release triggers the rapid lysosomal recruitment of PI4K2A that generates high levels of PtdIns4P on damaged lysosomes. (2) Lysosomal PtdIns4P in turn recruits and stimulates ORP9/10/11 to establish extensive ER-lysosome membrane contacts and mediate subsequent ER-to-lysosome phosphatidylserine (PS) transport. (3) Lysosomal accumulation of PS activates the lipid transporter ATG2 which delivers large amounts of lipids to lysosomes for direct membrane repair. (4) Downstream of PtdIns4P signaling and in parallel of ORP9/10/11, OSBP acts as a redundant membrane tether which transports cholesterol (Chol) rather than PS to damaged lysosomes. Due to the intrinsic capability of cholesterol to improve membrane rigidity and stability, lysosomal cholesterol accumulation might directly assist in membrane repair.

Candidate Homo sapiens genes, from OCR of the figure and alias matching: PI4K2A, OSBP, VAPA
Candidate Mus musculus genes, from OCR of the figure and alias matching: Pi4k2a, Osbp, Vapa, Ps
